Pathway figure: Multifaceted role of cell cycle regulators in the coordination of growth and metabolism
Paper: The multifaceted role of cell cycle regulators in the coordination of growth and metabolism. Katharina Huber, et al. FEBS J. 2021 Jun;288(12):3813-3833. PMC8359344, F3
Candidate Homo sapiens genes, from OCR of the figure and alias matching: CDK4, MFN1, RALA, TXNIP, CDK5, CDK1, CDK2, CDK6, CDH1, APC, FLCN
Candidate Mus musculus genes, from OCR of the figure and alias matching: Cdk4, Mfn1, Rala, Txnip, Cdk5, Cdk1, Cdk2, Cdk6, Cdh1, Apc, Flcn

Caption: Overview on cell cycle regulators' modulation of mitochondrial dynamics and the endolysosomal pathway during the cell cycle. At the G1 phase, mitochondria are interconnected, and then evolve to a giant hyperfused network when reaching the G1‐to‐S phase transition. This profusion activity is accomplished by APC/C, causing DRP1’s proteasomal degradation. However, the canonical CDK4/6‐cyclin D axis allows the build‐up of cyclin E. Then, it binds CDK2 inhibiting APC/C and restoring the fusion/fission balance. In parallel, CDK4 also targets GCN5 to inhibit mitochondrial biogenesis via PGC‐1α during G1 phase. The mitotic Aurora A kinase activates CDK1/5‐cyclin B, which, in turn, cause massive mitochondrial fission thanks to DRP1 function. Additionally, CDK5 also regulates the recycling endosomal trafficking (see text). Cell cycle regulators, such as CDK4, also participate in the activities of master metabolic regulators, including mTORC1 through FLCN phosphorylation which contributes to lysosomal functionality. Moreover, CDK4 can regulate AMPK activation. Active AMPK can promote the endocytosis of the Na/K‐ATPase or promote glucose uptake by inhibiting the endocytosis of GLUTs mediated by clathrin and its adaptor protein TXNIP.
